Organism: Methanococcus aeolicus (strain ATCC BAA-1280 / DSM 17508 / OCM 812 / Nankai-3)

Member: Probable L-tyrosine/L-aspartate decarboxylase, gene mfnA (Maeo_1008), UniProt A6UVR4, EC 4.1.1.11, 4.1.1.25
  L-tyrosine + H(+) = tyramine + CO2 [RHEA:14345]
  L-aspartate + H(+) = beta-alanine + CO2 [RHEA:19497]
  Cofactors: pyridoxal 5'-phosphate
  Function: Catalyzes the decarboxylation of L-tyrosine to produce tyramine for methanofuran biosynthesis. Can also catalyze the decarboxylation of L-aspartate to produce beta-alanine for coenzyme A (CoA) biosynthesis.
  Evidence for the pathway: by sequence model
Member: (5-formylfuran-3-yl)methyl phosphate synthase, gene mfnB (Maeo_0482), UniProt A6UU96, EC 4.2.3.153
  2 D-glyceraldehyde 3-phosphate = 4-(hydroxymethyl)-2-furancarboxaldehyde phosphate + phosphate + 2 H2O [RHEA:43536]
  Evidence for the pathway: by sequence model

Pathway: methanofuran biosynthesis (cofactor biosynthesis) in Methanococcus aeolicus (strain ATCC BAA-1280 / DSM 17508 / OCM 812 / Nankai-3).
